ildr1b (ZFIN:ZDB-GENE-040912-72)
GO-CAM causal activity model. Organism: Danio rerio.

Annotated activities:
- ildr1b acts causally upstream of or within semicircular canal development [mutant phenotype: PMID 24990150]
- ildr1b acts causally upstream of or within posterior lateral line development [mutant phenotype: PMID 24990150]
- ildr1b acts causally upstream of or within posterior lateral line neuromast deposition [mutant phenotype: PMID 24990150]